Small-molecule Akt-activation in airway cells induces NO production and reduces IL-8 transcription through Nrf-2
Small-molecule Akt-activation in airway cells induces NO production and reduces IL-8 transcription through Nrf-2. Indiwari Gopallawa, et al. Respir Res. 2021;22:267. PMC8525858, F7

Potential effects of SC79-activated Akt signaling in airway cells. Akt activation by SC79 upregulates eNOS phosphorylation to activate the production of NO. It also upregulates Nrf-2 and downstream antioxidant genes. Both TNF-α and flagellin-induced IL-8 levels were lowered by activating the Akt pathway, likely through Nrf-2, affecting NF-κB regulated IL-8 transcription

Possible Homo sapiens genes, matched automatically to the figure's text: TLR5, KEAP1, PDK1, NQO1
